# sjoegren syndrome nuclear autoantigen 1
KEGG ortholog K16780
Symbol: SSNA1

## Functional classification
  KEGG Orthology (KO) > Brite Hierarchies > Protein families: genetic information processing > Chromosome and associated proteins
  KEGG Orthology (KO) > Brite Hierarchies > Protein families: signaling and cellular processes > Cilium and associated proteins
  Chromosome and associated proteins > Eukaryotic type > Centrosome formation proteins > Other centrosome associated proteins
  Cilium and associated proteins > Primary cilia and associated proteins > Other primary cilia associated proteins

## Genes in model organisms
  Homo sapiens (human): 124906236, SSNA1
  Mus musculus (house mouse): Ssna1
  Rattus norvegicus (rat): Ssna1
  Danio rerio (zebrafish): ssna1

## References
  Rodriguez-Rodriguez M et al. Characterization of the structure and self-recognition of the human centrosomal protein NA14: implications for stability and function. Protein Eng Des Sel 24:883-92 (2011) doi:10.1093/protein/gzr050
